Reaction: H2O + L-Tyrosine + O2 <-> NH3 + H2O2 + 3-(4-Hydroxyphenyl)pyruvate (SABIO-RK)

Bungarus fasciatus: L-amino-acid oxidase (EC 1.4.3.2), A8QL52. Source: Purification, characterization and biological activities of the L-amino acid oxidase from Bungarus fasciatus snake venom (PMID 19393676).
  - H2O + O2 + L-Tyrosine => H2O2 + NH3 + 3-(4-Hydroxyphenyl)pyruvate; tissue venom; cofactor FAD; rate law Michaelis-Menten; pH 8.5, 25 °C; kcat 100.6 s^-1, concentration(unknown compound) 0.004 to 0.02 mg/ml, kcat/Km(L-Tyrosine) 2.012e+06 M^-1 s^-1, Km(L-Tyrosine) 5e-05 M
Daboia russelii: L-amino-acid oxidase (EC 1.4.3.2), G8XQX1. Source: Cloning, characterization and mutagenesis of Russell's viper venom L-amino acid oxidase: Insights into its catalytic mechanism (PMID 21802487).
  - O2 + H2O + L-Tyrosine => NH3 + H2O2 + 3-(4-Hydroxyphenyl)pyruvate; tissue venom; cofactor FAD; rate law Michaelis-Menten; pH 7.5, 25 °C; Km(L-Tyrosine) 8.1e-05 M, concentration(L-Tyrosine) 3e-08 to 9.79e-05 M, kcat/Km(L-Tyrosine) 4.056e+04 M^-1 s^-1, concentration(unknown compound) 0.002 mg/ml
Daboia russelii: L-amino-acid oxidase (EC 1.4.3.2), P0DI90. Source: Two L-amino acid oxidase isoenzymes from Russell's viper (Daboia russelli russelli) venom with different mechanisms of inhibition by substrate analogs (PMID 18384385).
  - O2 + H2O + L-Tyrosine => NH3 + 3-(4-Hydroxyphenyl)pyruvate + H2O2; tissue venom; cofactor FAD; rate law Michaelis-Menten; pH 6.8, 25 °C; kcat/Km(L-Tyrosine) 1.13e+04 M^-1 s^-1, Km(L-Tyrosine) 0.0005382 M, concentration(unknown compound) 1.5e-08 to 3e-08 M, concentration(L-Tyrosine) 1.5e-05 to 0.0001 M
Daboia russelii: L-amino-acid oxidase (EC 1.4.3.2), P86535. Source: Two L-amino acid oxidase isoenzymes from Russell's viper (Daboia russelli russelli) venom with different mechanisms of inhibition by substrate analogs (PMID 18384385).
  - H2O + L-Tyrosine + O2 => NH3 + H2O2 + 3-(4-Hydroxyphenyl)pyruvate; tissue venom; cofactor FAD; rate law Michaelis-Menten; pH 6.8, 25 °C; concentration(L-Tyrosine) 1.5e-05 to 0.0001 M, kcat/Km(L-Tyrosine) 1.262e+05 M^-1 s^-1, Km(L-Tyrosine) 5.2e-05 M, concentration(unknown compound) 1.5e-08 to 3e-08 M
Naja kaouthia: L-amino-acid oxidase (EC 1.4.3.2), P0C2D4. Source: Purification and properties of the L-amino acid oxidase from monocellate cobra (Naja naja kaouthia) venom (PMID 1612186).
  - O2 + H2O + L-Tyrosine => H2O2 + 3-(4-Hydroxyphenyl)pyruvate + NH3; tissue venom; rate law Michaelis-Menten; pH 8.5, 25 °C; concentration(unknown compound) 0.0022 mg/ml, kcat 3.27 s^-1, Km(L-Tyrosine) 2.3e-05 M, kcat/Km(L-Tyrosine) 1.422e+05 M^-1 s^-1
Ophiophagus hannah: L-amino-acid oxidase (EC 1.4.3.2).
  - L-Tyrosine + O2 + H2O => 3-(4-Hydroxyphenyl)pyruvate + H2O2 + NH3; rate law Michaelis-Menten; pH 8.5, 25 °C; kcat 4.8 s^-1, concentration(unknown compound) 0.005 mg/ml, kcat/Km(L-Tyrosine) 4.492e+05 M^-1 s^-1, Km(L-Tyrosine) 1e-05 M